Dichlorodiphenyl Dichloroethylene (part 1 of 2)
Salmo salar, Comparative Toxicogenomics Database, MeSH D003633

Dichlorodiphenyl Dichloroethylene results in increased expression of mRNA:
- ESR1, FOS, HSPA8, VTG1 (PMID 29148584)
- IGF1R, NR1I2, THRA, THRB (PMID 16764480)

Dichlorodiphenyl Dichloroethylene results in decreased expression of mRNA:
- AR, CASP3B, CBS, DNMT3AA, N6AMT2 (PMID 29148584)

Dichlorodiphenyl Dichloroethylene results in increased expression of protein:
- CYP3A (PMID 16764480)

Dichlorodiphenyl Dichloroethylene affects the expression of mRNA:
- TSHB (PMID 16764480)

Interactions in context:
- [Dichlorodiphenyl Dichloroethylene co-treated with Thyroxine] results in increased expression of CYP3A protein (PMID 16764480)
- [Dichlorodiphenyl Dichloroethylene co-treated with Thyroxine] results in increased expression of NR1I2 mRNA (PMID 16764480)
- [Dichlorodiphenyl Dichloroethylene co-treated with Thyroxine] results in increased expression of THRB mRNA (PMID 16764480)
- [Dichlorodiphenyl Dichloroethylene co-treated with Thyroxine] results in decreased expression of TSHB mRNA (PMID 16764480)

Effects on cell and tissue processes:
- Dichlorodiphenyl Dichloroethylene affects alanine metabolic process, in Hepatocytes, Cells, Cultured (PMID 29148584)
- Dichlorodiphenyl Dichloroethylene affects amino sugar metabolic process, in Hepatocytes, Cells, Cultured (PMID 29148584)
- Dichlorodiphenyl Dichloroethylene affects aspartate metabolic process, in Hepatocytes, Cells, Cultured (PMID 29148584)
- Dichlorodiphenyl Dichloroethylene affects bile acid metabolic process, in Hepatocytes, Cells, Cultured (PMID 29148584)
- Dichlorodiphenyl Dichloroethylene affects carnitine metabolic process, in Hepatocytes, Cells, Cultured (PMID 29148584)
- Dichlorodiphenyl Dichloroethylene affects cellular carbohydrate metabolic process, in Hepatocytes, Cells, Cultured (PMID 29148584)
- [Dichlorodiphenyl Dichloroethylene affects cellular carbohydrate metabolic process] which results in decreased abundance of 3-phosphoglycerate, in Hepatocytes, Cells, Cultured (PMID 29148584)
- [Dichlorodiphenyl Dichloroethylene affects cellular carbohydrate metabolic process] which results in decreased abundance of arabitol, in Hepatocytes, Cells, Cultured (PMID 29148584)
- [Dichlorodiphenyl Dichloroethylene affects cellular carbohydrate metabolic process] which results in decreased abundance of Glucose, in Hepatocytes, Cells, Cultured (PMID 29148584)
- [Dichlorodiphenyl Dichloroethylene affects cellular carbohydrate metabolic process] which results in decreased abundance of Glucose-6-Phosphate, in Hepatocytes, Cells, Cultured (PMID 29148584)
- [Dichlorodiphenyl Dichloroethylene affects cellular carbohydrate metabolic process] which results in decreased abundance of Glucuronic Acid, in Hepatocytes, Cells, Cultured (PMID 29148584)
- [Dichlorodiphenyl Dichloroethylene affects cellular carbohydrate metabolic process] which results in decreased abundance of Maltose, in Hepatocytes, Cells, Cultured (PMID 29148584)
- [Dichlorodiphenyl Dichloroethylene affects cellular carbohydrate metabolic process] which results in decreased abundance of maltotetraose, in Hepatocytes, Cells, Cultured (PMID 29148584)
- [Dichlorodiphenyl Dichloroethylene affects cellular carbohydrate metabolic process] which results in decreased abundance of maltotriose, in Hepatocytes, Cells, Cultured (PMID 29148584)
- [Dichlorodiphenyl Dichloroethylene affects cellular carbohydrate metabolic process] which results in decreased abundance of Mannose, in Hepatocytes, Cells, Cultured (PMID 29148584)
- [Dichlorodiphenyl Dichloroethylene affects cellular carbohydrate metabolic process] which results in decreased abundance of Phosphoenolpyruvate, in Hepatocytes, Cells, Cultured (PMID 29148584)
- [Dichlorodiphenyl Dichloroethylene affects cellular carbohydrate metabolic process] which results in decreased abundance of sedoheptulose, in Hepatocytes, Cells, Cultured (PMID 29148584)
- [Dichlorodiphenyl Dichloroethylene affects cellular carbohydrate metabolic process] which results in decreased abundance of Uridine Diphosphate Galactose, in Hepatocytes, Cells, Cultured (PMID 29148584)
- [Dichlorodiphenyl Dichloroethylene affects cellular carbohydrate metabolic process] which results in decreased abundance of Uridine Diphosphate Glucose, in Hepatocytes, Cells, Cultured (PMID 29148584)
- [Dichlorodiphenyl Dichloroethylene affects cellular carbohydrate metabolic process] which results in decreased abundance of Uridine Diphosphate Glucuronic Acid, in Hepatocytes, Cells, Cultured (PMID 29148584)
- [Dichlorodiphenyl Dichloroethylene affects cellular carbohydrate metabolic process] which results in decreased abundance of Xylitol, in Hepatocytes, Cells, Cultured (PMID 29148584)
- [Dichlorodiphenyl Dichloroethylene affects cellular carbohydrate metabolic process] which results in increased abundance of Acetylgalactosamine, in Hepatocytes, Cells, Cultured (PMID 29148584)
- [Dichlorodiphenyl Dichloroethylene affects cellular carbohydrate metabolic process] which results in increased abundance of Acetylglucosamine, in Hepatocytes, Cells, Cultured (PMID 29148584)
- [Dichlorodiphenyl Dichloroethylene affects cellular carbohydrate metabolic process] which results in increased abundance of erythronic acid, in Hepatocytes, Cells, Cultured (PMID 29148584)
- [Dichlorodiphenyl Dichloroethylene affects cellular carbohydrate metabolic process] which results in increased abundance of Galactitol, in Hepatocytes, Cells, Cultured (PMID 29148584)
- [Dichlorodiphenyl Dichloroethylene affects cellular carbohydrate metabolic process] which results in increased abundance of galactonic acid, in Hepatocytes, Cells, Cultured (PMID 29148584)
- [Dichlorodiphenyl Dichloroethylene affects cellular carbohydrate metabolic process] which results in increased abundance of N-Acetylneuraminic Acid, in Hepatocytes, Cells, Cultured (PMID 29148584)
- [Dichlorodiphenyl Dichloroethylene affects cellular carbohydrate metabolic process] which results in increased abundance of Pyruvic Acid, in Hepatocytes, Cells, Cultured (PMID 29148584)
- [Dichlorodiphenyl Dichloroethylene affects lipid metabolic process] which affects ceramide metabolic process, in Hepatocytes, Cells, Cultured (PMID 29148584)
- Dichlorodiphenyl Dichloroethylene affects coenzyme A metabolic process, in Hepatocytes, Cells, Cultured (PMID 29148584)
- [Dichlorodiphenyl Dichloroethylene affects coenzyme A metabolic process] which results in increased abundance of Coenzyme A, in Hepatocytes, Cells, Cultured (PMID 29148584)
- Dichlorodiphenyl Dichloroethylene affects creatine metabolic process, in Hepatocytes, Cells, Cultured (PMID 29148584)
- Dichlorodiphenyl Dichloroethylene affects cysteine metabolic process, in Hepatocytes, Cells, Cultured (PMID 29148584)
- [Dichlorodiphenyl Dichloroethylene affects lipid metabolic process] which affects diacylglycerol metabolic process, in Hepatocytes, Cells, Cultured (PMID 29148584)
- [Dichlorodiphenyl Dichloroethylene affects lipid metabolic process] which affects fatty acid metabolic process, in Hepatocytes, Cells, Cultured (PMID 29148584)
- Dichlorodiphenyl Dichloroethylene affects folic acid metabolic process, in Hepatocytes, Cells, Cultured (PMID 29148584)
- [Dichlorodiphenyl Dichloroethylene affects folic acid metabolic process] which results in increased abundance of Folic Acid, in Hepatocytes, Cells, Cultured (PMID 29148584)
- Dichlorodiphenyl Dichloroethylene affects fructose metabolic process, in Hepatocytes, Cells, Cultured (PMID 29148584)
- Dichlorodiphenyl Dichloroethylene affects galactose metabolic process, in Hepatocytes, Cells, Cultured (PMID 29148584)
- Dichlorodiphenyl Dichloroethylene affects gluconeogenesis, in Hepatocytes, Cells, Cultured (PMID 29148584)
- Dichlorodiphenyl Dichloroethylene affects glutamate metabolic process, in Hepatocytes, Cells, Cultured (PMID 29148584)
- Dichlorodiphenyl Dichloroethylene affects glutathione metabolic process, in Hepatocytes, Cells, Cultured (PMID 29148584)
- Dichlorodiphenyl Dichloroethylene affects glycerolipid metabolic process, in Hepatocytes, Cells, Cultured (PMID 29148584)
- Dichlorodiphenyl Dichloroethylene affects glycine metabolic process, in Hepatocytes, Cells, Cultured (PMID 29148584)
- Dichlorodiphenyl Dichloroethylene affects glycogen metabolic process, in Hepatocytes, Cells, Cultured (PMID 29148584)
- Dichlorodiphenyl Dichloroethylene affects glycolytic process, in Hepatocytes, Cells, Cultured (PMID 29148584)
- Dichlorodiphenyl Dichloroethylene affects histidine metabolic process, in Hepatocytes, Cells, Cultured (PMID 29148584)
- Dichlorodiphenyl Dichloroethylene affects inositol metabolic process, in Hepatocytes, Cells, Cultured (PMID 29148584)
- Dichlorodiphenyl Dichloroethylene affects isoleucine metabolic process, in Hepatocytes, Cells, Cultured (PMID 29148584)
- Dichlorodiphenyl Dichloroethylene affects leucine metabolic process, in Hepatocytes, Cells, Cultured (PMID 29148584)
- Dichlorodiphenyl Dichloroethylene affects lipid metabolic process, in Hepatocytes, Cells, Cultured (PMID 29148584)
- [Dichlorodiphenyl Dichloroethylene affects lipid metabolic process] which affects long-chain fatty acid metabolic process, in Hepatocytes, Cells, Cultured (PMID 29148584)
- [Dichlorodiphenyl Dichloroethylene affects lipid metabolic process] which affects methyl-branched fatty acid metabolic process, in Hepatocytes, Cells, Cultured (PMID 29148584)
- [Dichlorodiphenyl Dichloroethylene affects lipid metabolic process] which affects phosphatidylcholine metabolic process, in Hepatocytes, Cells, Cultured (PMID 29148584)
- [Dichlorodiphenyl Dichloroethylene affects lipid metabolic process] which affects phosphatidylethanolamine metabolic process, in Hepatocytes, Cells, Cultured (PMID 29148584)
- [Dichlorodiphenyl Dichloroethylene affects lipid metabolic process] which affects phosphatidylglycerol metabolic process, in Hepatocytes, Cells, Cultured (PMID 29148584)
- [Dichlorodiphenyl Dichloroethylene affects lipid metabolic process] which affects phosphatidylinositol metabolic process, in Hepatocytes, Cells, Cultured (PMID 29148584)
- [Dichlorodiphenyl Dichloroethylene affects lipid metabolic process] which affects sphingolipid metabolic process, in Hepatocytes, Cells, Cultured (PMID 29148584)
- [Dichlorodiphenyl Dichloroethylene affects lipid metabolic process] which affects unsaturated fatty acid biosynthetic process, in Hepatocytes, Cells, Cultured (PMID 29148584)
- [Dichlorodiphenyl Dichloroethylene affects lipid metabolic process] which results in decreased abundance of inositol 1-phosphate, in Hepatocytes, Cells, Cultured (PMID 29148584)
- [Dichlorodiphenyl Dichloroethylene affects lipid metabolic process] which results in decreased abundance of Mevalonic Acid, in Hepatocytes, Cells, Cultured (PMID 29148584)
- [Dichlorodiphenyl Dichloroethylene affects lipid metabolic process] which results in increased abundance of 1,2-Dipalmitoylphosphatidylcholine, in Hepatocytes, Cells, Cultured (PMID 29148584)
- [Dichlorodiphenyl Dichloroethylene affects lipid metabolic process] which results in increased abundance of 1-eicosapentaenoylglycerol, in Hepatocytes, Cells, Cultured (PMID 29148584)
- [Dichlorodiphenyl Dichloroethylene affects lipid metabolic process] which results in increased abundance of 1-stearoyl-2-docosahexaenoylglycerol, in Hepatocytes, Cells, Cultured (PMID 29148584)
- [Dichlorodiphenyl Dichloroethylene affects lipid metabolic process] which results in increased abundance of alpha-Linolenic Acid, in Hepatocytes, Cells, Cultured (PMID 29148584)
- [Dichlorodiphenyl Dichloroethylene affects lipid metabolic process] which results in increased abundance of Cholates, in Hepatocytes, Cells, Cultured (PMID 29148584)
- [Dichlorodiphenyl Dichloroethylene affects lipid metabolic process] which results in increased abundance of Choline, in Hepatocytes, Cells, Cultured (PMID 29148584)
- [Dichlorodiphenyl Dichloroethylene affects lipid metabolic process] which results in increased abundance of Deoxycholic Acid, in Hepatocytes, Cells, Cultured (PMID 29148584)
- [Dichlorodiphenyl Dichloroethylene affects lipid metabolic process] which results in increased abundance of Docosahexaenoic Acids, in Hepatocytes, Cells, Cultured (PMID 29148584)
- [Dichlorodiphenyl Dichloroethylene affects lipid metabolic process] which results in increased abundance of gamma-butyrobetaine, in Hepatocytes, Cells, Cultured (PMID 29148584)
- [Dichlorodiphenyl Dichloroethylene affects lipid metabolic process] which results in increased abundance of gamma-Linolenic Acid, in Hepatocytes, Cells, Cultured (PMID 29148584)
- [Dichlorodiphenyl Dichloroethylene affects lipid metabolic process] which results in increased abundance of Glycochenodeoxycholic Acid, in Hepatocytes, Cells, Cultured (PMID 29148584)
- [Dichlorodiphenyl Dichloroethylene affects lipid metabolic process] which results in increased abundance of Glycocholic Acid, in Hepatocytes, Cells, Cultured (PMID 29148584)
- [Dichlorodiphenyl Dichloroethylene affects lipid metabolic process] which results in increased abundance of Glycodeoxycholic Acid, in Hepatocytes, Cells, Cultured (PMID 29148584)
- [Dichlorodiphenyl Dichloroethylene affects lipid metabolic process] which results in increased abundance of malonic acid, in Hepatocytes, Cells, Cultured (PMID 29148584)
- [Dichlorodiphenyl Dichloroethylene affects lipid metabolic process] which results in increased abundance of Meglutol, in Hepatocytes, Cells, Cultured (PMID 29148584)
- [Dichlorodiphenyl Dichloroethylene affects lipid metabolic process] which results in increased abundance of Myristic Acid, in Hepatocytes, Cells, Cultured (PMID 29148584)
- [Dichlorodiphenyl Dichloroethylene affects lipid metabolic process] which results in increased abundance of palmidrol, in Hepatocytes, Cells, Cultured (PMID 29148584)
- [Dichlorodiphenyl Dichloroethylene affects lipid metabolic process] which results in increased abundance of Phosphorylcholine, in Hepatocytes, Cells, Cultured (PMID 29148584)
- [Dichlorodiphenyl Dichloroethylene affects lipid metabolic process] which results in increased abundance of phosphorylethanolamine, in Hepatocytes, Cells, Cultured (PMID 29148584)
- [Dichlorodiphenyl Dichloroethylene affects lipid metabolic process] which results in increased abundance of safingol, in Hepatocytes, Cells, Cultured (PMID 29148584)
- [Dichlorodiphenyl Dichloroethylene affects lipid metabolic process] which results in increased abundance of Taurochenodeoxycholic Acid, in Hepatocytes, Cells, Cultured (PMID 29148584)
- [Dichlorodiphenyl Dichloroethylene affects lipid metabolic process] which results in increased abundance of Taurocholic Acid, in Hepatocytes, Cells, Cultured (PMID 29148584)
- [Dichlorodiphenyl Dichloroethylene affects lipid metabolic process] which results in increased abundance of Taurolithocholic Acid, in Hepatocytes, Cells, Cultured (PMID 29148584)
- Dichlorodiphenyl Dichloroethylene affects lysine metabolic process, in Hepatocytes, Cells, Cultured (PMID 29148584)
- Dichlorodiphenyl Dichloroethylene affects mannose metabolic process, in Hepatocytes, Cells, Cultured (PMID 29148584)
- Dichlorodiphenyl Dichloroethylene affects methionine metabolic process, in Hepatocytes, Cells, Cultured (PMID 29148584)
- Dichlorodiphenyl Dichloroethylene affects monoacylglycerol metabolic process, in Hepatocytes, Cells, Cultured (PMID 29148584)
- Dichlorodiphenyl Dichloroethylene affects NAD metabolic process, in Hepatocytes, Cells, Cultured (PMID 29148584)
- [Dichlorodiphenyl Dichloroethylene affects NAD metabolic process] which results in increased abundance of NAD, in Hepatocytes, Cells, Cultured (PMID 29148584)
- Dichlorodiphenyl Dichloroethylene affects nucleotide-sugar metabolic process, in Hepatocytes, Cells, Cultured (PMID 29148584)
- Dichlorodiphenyl Dichloroethylene affects oxidative phosphorylation, in Hepatocytes, Cells, Cultured (PMID 29148584)
- [Dichlorodiphenyl Dichloroethylene affects oxidative phosphorylation] which results in increased abundance of Phosphates, in Hepatocytes, Cells, Cultured (PMID 29148584)
- Dichlorodiphenyl Dichloroethylene affects pantothenate metabolic process, in Hepatocytes, Cells, Cultured (PMID 29148584)
- [Dichlorodiphenyl Dichloroethylene affects pantothenate metabolic process] which results in decreased abundance of Pantothenic Acid, in Hepatocytes, Cells, Cultured (PMID 29148584)
- Dichlorodiphenyl Dichloroethylene affects pentose metabolic process, in Hepatocytes, Cells, Cultured (PMID 29148584)
- Dichlorodiphenyl Dichloroethylene affects pentose-phosphate shunt, in Hepatocytes, Cells, Cultured (PMID 29148584)
- Dichlorodiphenyl Dichloroethylene affects peptide metabolic process, in Hepatocytes, Cells, Cultured (PMID 29148584)
- [Dichlorodiphenyl Dichloroethylene affects peptide metabolic process] which results in decreased abundance of prolylglycine, in Hepatocytes, Cells, Cultured (PMID 29148584)
- [Dichlorodiphenyl Dichloroethylene affects peptide metabolic process] which results in increased abundance of gamma-glutamylglutamate, in Hepatocytes, Cells, Cultured (PMID 29148584)
